Regulon: SKN7 regulon (part 1 of 2)
Species: Candida albicans SC5314
Database: YEASTRACT+
Systematic name: C5_00240W_A
Product: kinase-regulated stress-responsive transcription factor
Targets: 2510 genes: 124 with DNA binding evidence, 2461 with expression evidence, 75 with both
Sign: positive means that the factor raises the gene's expression

ChIP (direct evidence; PMID 28752552). Strain SC5314. Condition: YPD growth, 30.C, 2h of TF overexpression. Genes bound (4):
DEF1, RBT4, SFL1, TSA1

ChIP (direct evidence; PMID 28752552). Strain BWP17. Condition: Control, YPD, 30.C. Genes bound (4):
DEF1, RBT4, SFL1, TSA1

Chip-on-chip (direct evidence; PMID 28752552). Strain SC5314. Condition: YPD growth, 30.C, 2h of TF overexpression. Genes bound (110):
AAF1, ADAEC, ADH1, AHR1, ALS1, AOX2, C1_03870C_A, C1_04990C_A, C1_05150C_A, C1_07990C_A, C1_09320C_A, C1_09330W_A, C1_09540W_A, C1_10840C_A, C1_10850W_A, C2_01750C_A, C2_01930C_A, MNN42, C2_03700W_A, C2_03950W_A, C2_05570C_A, C2_05580W_A, C2_05640W_A, C2_10050W_A, C3_00360W_A,
C3_01560W_A, C3_05450C_A, C3_05460W_A, C3_05990C_A, C3_06660C_A, C3_07550C_A, C4_00750C_A, C4_02720C_A, C4_02740W_A, C4_06420W_A, C5_03880C_A, C5_04050W_A, C6_00490W_A, C6_02660C_A, C7_01430C_A, C7_04210C_A, CDR1, CHT3, CRZ2, CR_02630C_A, CR_06140W_A, CR_06650C_A, CUP9, DEF1, DPP1,
EFG1, ENA21, FAA4, FET31, FRE10, GAL1, GAL10, GAL102, GAL7, GPD2, GPX2, GUT2, GZF3, HAP41, HGT1, HGT12, HGT7, HIT1, HMS1, IHD1, INO1, KIS2, MP65, MSB2, NRG1,
NRP1, PGA62, PHO84, PMT1, PTR22, RAS2, RAX1, RFG1, RHD1, RHO1, RHR2, RMT2, ROB1, SCH9, SEO1, SFL1, SHA3, SIM1, SMD3, SOK1, SSN6, SSU81, STP4, TCC1, TOS1,
TPO4, TSA1, TSA1B, TYE7, UBP13, WOR2, YWP1, ZCF20, ZCF21, C4_06750C_A

Chip-on-chip (direct evidence; PMID 28752552). Strain BWP17. Condition: Control, YPD, 30.C. Genes bound (121):
AAF1, ADAEC, ADH1, AHR1, ALS1, AOX2, AXL2, C1_01510W_A, C1_03870C_A, C1_04990C_A, C1_05150C_A, C1_09320C_A, C1_09330W_A, C1_09540W_A, C1_10840C_A, C1_10850W_A, C2_01750C_A, C2_01930C_A, MNN42, C2_03700W_A, C2_03950W_A, C2_05570C_A, C2_05580W_A, C2_05640W_A, C3_00360W_A,
C3_01560W_A, C3_05450C_A, C3_05460W_A, C3_05990C_A, C3_06660C_A, C3_06860C_A, C3_07550C_A, C4_00750C_A, C4_02720C_A, C4_02740W_A, C4_04010W_A, C4_06420W_A, C5_03880C_A, C5_04050W_A, C6_00490W_A, C6_02660C_A, C6_03310W_A, C7_00630C_A, C7_01430C_A, C7_04210C_A, CDR1, CHT3, CRZ2, CR_02630C_A, CR_06140W_A,
CUP9, DEF1, DPP1, EFG1, ENA21, FAA4, FET31, FRE10, GAC2, GAL1, GAL10, GAL102, GAL7, GPD2, GPX2, GUT2, GZF3, HAP41, HGT1, HGT12, HGT7, HIT1, HMS1, IFA14, IHD1,
INO1, KIS2, MED15, MNT4, MP65, MPT5, MSB2, NRG1, NRP1, PEA2, PGA62, PHO84, PMT1, PTR22, RAS2, RAX1, RBT4, RFG1, RHD1, RHO1, RHR2, RMT2, ROB1, SCH9, SEO1,
SFL1, SHA3, SIM1, SMD3, SOK1, SSA2, SSN6, SSU81, STP4, TCC1, TOS1, TPO4, TSA1, TSA1B, TYE7, UBP13, WOR2, YWP1, ZCF20, ZCF21, C4_06750C_A

RT-PCR - wt vs TF overexpression (indirect evidence; PMID 28752552). Strain SC5314. Condition: YPD growth, 30.C, 4h of TF overexpression. Genes positively regulated (10):
BRG1, CPH1, CZF1, DEF1, GPX2, HWP1, IHD1, SFL2, TSA1, UME6

RT-PCR - wt vs TF overexpression (indirect evidence; PMID 28752552). Strain BWP17. Condition: Control, YPD, 30.C. Genes positively regulated (10):
BRG1, CPH1, CZF1, DEF1, GPX2, HWP1, IHD1, SFL2, TSA1, UME6

RT-PCR - wt vs TF mutant (indirect evidence; PMID 28752552). Strain SC5314. Condition: Spider solid medium growth during 8 days, 30.C. Genes positively regulated (7):
CPH1, DEF1, GPX2, HWP1, IHD1, TSA1, UME6

RT-PCR - TF mutant vs TF complementation (indirect evidence; PMID 28752552). Strain SN76. Condition: Solid spider medium growth at 30.C. Genes positively regulated (7):
CPH1, DEF1, GPX2, HWP1, IHD1, TSA1, UME6

RNA-seq - wt vs TF overexpression (indirect evidence; PMID 28752552). Strain BWP17. Condition: Control, YPD, 30.C. Genes negatively regulated (2):
C2_08300C_A, C5_04500W_A

Microarray analysis - TF Over-expression vs WT (indirect evidence; PMID 28752552). Strain CEC3785. Condition: Overnight cultures were diluted to OD600 = 0.2 in 50 ml of YPD + ATc (3 µg/ml) and grown for 4 h at 30°C. Genes positively regulated (775):
AAH1, ABZ1, ACC1, ACS2, ADH5, ALG9, APN1, APT1, ARG11, ARG83, ARO4, ARO7, ARP4, ARP8, ARR3, ATF1, ATM1, ATO6, AUR1, AXL2, AYR1, BAT22, BCK1, BEM1, BEM2,
BET2, BNI1, BUB1, BUD14, BUD5, BUL1, C1_00460W_A, C1_00830W_A, C1_00880W_A, GEM1, C1_00970W_A, C1_00980W_A, C1_01010W_A, C1_01090C_A, C1_01210W_A, HOT1, C1_01510W_A, C1_01580W_A, C1_01680C_A, C1_01860W_A, C1_02290C_A, C1_02380C_A, C1_02500W_A, C1_02510W_A, MNN44,
C1_02770W_A, C1_02800W_A, C1_03040W_A, C1_03280W_A, C1_03790C_A, C1_03870C_A, C1_03910C_A, C1_04220C_A, C1_04370C_A, C1_04440W_A, C1_04490W_A, C1_04580C_A, C1_04600C_A, C1_04620W_A, C1_04800C_A, C1_04820C_A, C1_04970W_A, C1_05180C_A, C1_05210C_A, C1_05270C_A, C1_05360C_A, C1_05380C_A, C1_05790W_A, C1_05800C_A, C1_05920W_A,
C1_06070W_A, C1_06200W_A, C1_06250W_A, C1_06270W_A, C1_06630W_A, C1_06760C_A, C1_06890C_A, C1_06920C_A, C1_06970C_A, C1_07060C_A, C1_07360W_A, C1_07630W_A, C1_07780W_A, ECO1, C1_07920W_A, C1_08140W_A, C1_08150C_A, SFH1, C1_08490W_A, C1_08610C_A, C1_08630W_A, C1_08770W_A, C1_08900W_A, C1_08920W_A, C1_08930C_A,
C1_09040C_A, C1_09320C_A, C1_09470C_A, RFA3, C1_09770W_A, C1_09780C_A, C1_10110W_A, C1_10230C_A, C1_10250C_A, C1_10280C_A, C1_10630C_A, C1_10690W_A, C1_10840C_A, C1_10850W_A, C1_10950C_A, C1_10970W_A, C1_11510C_A, C1_11530C_A, C1_11880W_A, POM1, C1_12700W_A, C1_13010W_A, C1_13100W_A, C1_13370W_A, ATG12,
C2_00640W_A, RSC4, C2_01260W_A, C2_01440C_A, C2_01740C_A, C2_01820C_A, C2_02000W_A, C2_02270C_A, C2_02580W_A, C2_02650C_A, C2_02710C_A, C2_03000C_A, C2_03460C_A, C2_03530W_A, C2_03560C_A, SNF6, C2_03950W_A, C2_04080W_A, C2_04090W_A, C2_04160W_A, C2_04340C_A, C2_04770W_A, C2_04790C_A, C2_04820W_A, C2_04990W_A,
C2_05050C_A, C2_05300C_A, C2_05410W_A, ECS2, C2_05580W_A, C2_05750W_A, C2_05760C_A, C2_05770W_A, C2_05860C_A, C2_06030W_A, C2_06140C_A, C2_06200C_A, C2_06260W_A, C2_06320W_A, C2_06850W_A, C2_06930C_A, C2_06950C_A, C2_07030C_A, C2_07190C_A, C2_07280W_A, NAM8, C2_07680W_A, C2_07700C_A, C2_07720C_A, C2_07800W_A,
C2_08060W_A, C2_08180C_A, C2_08200W_A, C2_08320C_A, C2_08380C_A, C2_08540C_A, C2_08750W_A, C2_08990C_A, C2_09110C_A, PPR11, C2_09420W_A, C2_09760W_A, C2_09920W_A, C2_10130W_A, MET32, C2_10790C_A, C3_00340W_A, C3_00360W_A, C3_00380C_A, C3_00450C_A, C3_00620C_A, C3_00640W_A, C3_00790W_A, C3_00910W_A, C3_01090W_A,
C3_01570W_A, C3_02190C_A, C3_02350W_A, C3_02760C_A, NSG2, C3_02840W_A, C3_02850C_A, C3_02980C_A, C3_03130C_A, C3_03190C_A, C3_03260W_A, C3_03510C_A, C3_03560W_A, C3_03570C_A, C3_03820C_A, C3_03920W_A, C3_04350C_A, C3_04540C_A, C3_04620C_A, C3_04730C_A, C3_04740C_A, C3_05020W_A, C3_05660C_A, C3_05990C_A, C3_06240C_A,
C3_06530W_A, C3_06660C_A, C3_06760W_A, C3_06800C_A, C3_06810W_A, C3_06830C_A, C3_07390C_A, C3_07460W_A, C3_07540C_A, C3_07550C_A, C3_07740W_A, C4_00390W_A, C4_00660W_A, C4_00710W_A, C4_00740W_A, C4_00800W_A, C4_00810C_A, C4_00820W_A, C4_00880W_A, C4_00910C_A, C4_01230C_A, C4_01420W_A, C4_01460C_A, C4_01500W_A, C4_01560C_A,
C4_01860C_A, C4_02040W_A, C4_02260C_A, C4_02770C_A, C4_02960W_A, C4_03080W_A, C4_03170W_A, C4_03490C_A, C4_03760W_A, C4_03830W_A, C4_04250W_A, C4_04300C_A, C4_04660C_A, C4_04820C_A, C4_05010W_A, C4_05330C_A, C4_05340W_A, C4_05350W_A, C4_05360C_A, C4_05790W_A, C4_05860W_A, MZT1, C4_06170C_A, C4_06210C_A, CCJ1,
C4_06670W_A, C4_06940C_A, C4_07160W_A, C5_00130C_A, C5_00160W_A, C5_00320W_A, C5_00350C_A, C5_00600C_A, C5_00620W_A, C5_00820W_A, C5_01000C_A, C5_01040W_A, PPR4, C5_01610W_A, C5_02040W_A, C5_02500C_A, C5_02520W_A, C5_02620C_A, C5_02740W_A, C5_03210C_A, C5_03260C_A, C5_03290C_A, C5_03410C_A, C5_03430W_A, C5_03800W_A,
C5_03930C_A, C5_03950W_A, C5_04180W_A, C5_04530W_A, C5_04840C_A, C5_04850W_A, C5_04890C_A, C5_05140W_A, C5_05150C_A, C5_05250C_A, NUO3, OCT1, SME1, C6_00540W_A, C6_00550W_A, C6_00660C_A, C6_00760W_A, C6_01880W_A, C6_01940W_A, C6_01980C_A, C6_02090C_A, C6_02230W_A, C6_02330W_A, C6_02430W_A, C6_02460C_A,
C6_02480W_A, C6_02490C_A, C6_02740W_A, C6_02880W_A, C6_02990W_A, C6_03310W_A, C6_03390W_A, C6_03440W_A, C6_04300W_A, C6_04510C_A, C7_00220W_A, C7_00910C_A, C7_00920C_A, C7_01010W_A, C7_01020C_A, C7_01030C_A, C7_01100C_A, C7_01270C_A, C7_01280C_A, QCE1, C7_01400C_A, C7_01570C_A, C7_01600W_A, C7_01610W_A, C7_02120C_A,
LSM4, C7_02540W_A, C7_03140W_A, C7_03150W_A, C7_03160W_A, C7_03480W_A, C7_03730C_A, CAN3, CBK1, CDC12, CDC28, CDC3, CDC45, CDC46, CDC47, CDC54, CDC7, CFL2, CHK1, CHR1, CHS3, CHS8, CLA4, CLB4, CLC1,
CMD1, CMP1, CNB1, COQ4, COX11, COX19, COX6, COX9, CPH1, CRL1, CRZ1, CRZ2, CR_00230W_A, CR_00430C_A, CR_00490W_A, CR_00750C_A, CR_01020C_A, CR_01070W_A, CR_01300W_A, CR_01370C_A, GPI15, CR_01490C_A, CR_01710W_A, CR_01810C_A, CR_02300C_A,
CR_02410W_A, CR_02430C_A, CR_02690W_A, MRP21, CR_03020C_A, CR_03160W_A, CR_03350C_A, CR_03400W_A, CR_03670W_A, CR_03740C_A, CR_04140W_A, CR_04390C_A, CR_04500C_A, CR_04580W_A, CR_04650W_A, CR_04870C_A, CR_05010W_A, CR_05150W_A, CR_05310W_A, CR_05580C_A, CR_05970C_A, CR_06040W_A, CR_06380C_A, CR_06510W_A, CR_06530W_A,
CR_06780W_A, CR_07310W_A, CR_07320C_A, CR_07680C_A, CR_07740W_A, DBP6, CR_07760W_A, CR_08130W_A, CR_08400C_A, UBC9, CR_09090C_A, PRP4, CR_09510C_A, STU2, CR_09530C_A, CR_09660W_A, CR_09750C_A, CR_10040W_A, CR_10060W_A, CR_10290C_A, PPP1, CR_10400W_A, CR_10440W_A, CR_10530W_A, CR_10830C_A,
CSM3, CTF18, CTR2, CYC3, CYS3, CZF1, DAD4, DAG7, DAL52, DAO2, DBF4, DCK1, DCR1, DDR48, DEF1, DFR1, DIM1, DIP2, DIT2, DOT1, DRE2, EAF3, ECE1, ECM1, ECM18,
ECM42, EIF4E, ERG10, ERG13, EXO1, FAD2, FAL1, FAV2, FET33, FGR6-10, FLO8, FMA1, FMO2, FRE10, FRS1, FZO1, GCA1, GCD11, GCF1, GCR3, GFA1, GIM5, GIN1, GIN4, GIR2,
GIT4, GLG2, GLY1, GPA2, GPD1, GPM1, GPX2, GTT1, GUT2, HAK1, HAT1, HCA4, HGC1, HGH1, HIS1, HIS3, HIS7, HMG1, HRT1, HSL1, HSP60, HST1, HST7, HTA3, HWP1,
HYR1, HYS2, IDP2, IFA14, IFA4, IFG3, IFM1, IHD1, ILV1, ILV6, IRR1, IRS4, ISU1, JIP5, KIP4, KNS1, LCB2, LHP1, LMO1, LRG1, LSM6, MAS2, MCD1, MCI4, MCM1,
MCM6, MCU1, MDJ1, MEC3, MED11, MEF2, MEP1, MET10, MET13, MET3, MGM101, MIA40, MID1, MKK2, MLC1, MLP1, MMS22, MNN15, MNN21, MNN9, MNT2, MNT3, MNT4, MP65, MPH1,
C5_01700W_A, MRE11, MRP2, MRP8, MRPL10, MRPL19, MRPL27, MRPL40, MRPL8, MRPS9, MRR1, MSF1, MST1, MSW1, MUP1, NDT80, NIP7, NOC4, NPT1, NRP1, NUC2, NUF2, NUO2, NUP85, ORC1,
PAM16, PAM18, PAN6, PDC2, PDR17, PDS5, PEA2, PES1, PET127, PGA11, PGA13, PGA23, PGA28, PGA34, PGA45, PGA59, PGA62, PHR1, PIF1, PMS1, POL1, POL2, POL30, PPG1, PRN4,
PRO1, PRO2, PRP45, PRS, PTP3, PUT3, PWP1, RAD14, RAD52, RAD53, RAD59, RAX1, RBK1, RBT1, RBT4, REX2, RFA1, RFC4, RFX2, RHO1, RHO2, RHO3, RIM1, RIO2, RKI1,
RPA34, RPC10, RPC11, RPL10, RPL12, RPL29, RPL3, RPL32, RPL39, RPL5, RPO26, RPO41, RPS1, RPS21, RPS21B, RPS25B, RPS27, RPS28B, RPS6A, RSM22, RSR1, RTT109, RUB1, SAM4, SAP10,
SCH9, SDC1, SDH4, SER1, SET1, SET2, SET3, SFH5, SFL2, SHE3, SHE9, SIM1, SKN7, SMC1, SMC2, SMC3, SMC5, SMC6, SMI1B, SNM1, SNT1, SPA2, SPB4, SPC3, SPC98,
SPR1, SPT14, SRD1, SRP40, SSK1, SSR1, SSU1, SSU81, STB5, SUI2, SUN41, SUV3, TAC1, TAF145, TAZ1, TEC1, TEF1, TEF2, TEL1, TEN1, TFC4, THI20, THR1, TIF3, TIM13,
TIM17, TIM22, TIM44, TIM50, TIM8, TOM20, TOM40, TOM7, TOP2, TOS1, TPO4, TPO5, TRM1, TRM12, TRP3, TRP4, TRR1, TSA1, TSA1B, TSR2, TUF1, TYR1, UBI3, UGA3, UGA32,
ULP1, UME6, URA3, USO1, UTP13, UTP20, UTR2, VAN1, VMA22, VPS41, WOR2, WOR3, WSC1, YBL053, YBP1, YHB4, YHM1, YNK1, YOX1, YPT53, YRB1, YVC1, ZCF27, ZDS1, ZFU2

Microarray analysis - TF Over-expression vs WT (indirect evidence; PMID 28752552). Strain CEC3785. Condition: Overnight cultures were diluted to OD600 = 0.2 in 50 ml of YPD + ATc (3 µg/ml) and grown for 4 h at 30°C. Genes negatively regulated (841):
AAT21, ADAEC, ADK1, AHP2, AKR1, ALD5, ALG2, ALK2, ALS1, ALS2, ALS4, ALS9, AMN1, AMS1, ANT1, APA2, APE2, APE3, APR1, AQY1, ARA1, ARC15, ARF1, ARG2, ARG81,
ARP2, ASR1, ASR2, ATC1, ATG1, ATG15, ATO10, ATO2, ATP5, ATS1, AUT7, AYR2, BCY1, BMT1, BMT4, BMT9, C1_00190C_A, C1_00210C_A, C1_00470C_A, TSC13, C1_01150C_A, C1_01610C_A, C1_01620C_A, C1_01630W_A, C1_01750W_A,
C1_01840C_A, C1_01890C_A, C1_01950C_A, C1_02000W_A, C1_02020W_A, C1_02060W_A, C1_02090C_A, C1_02100W_A, C1_02160W_A, C1_02210W_A, C1_02220C_A, C1_02270C_A, C1_02780W_A, C1_02950W_A, TCB3, C1_03120W_A, C1_03140W_A, C1_03150C_A, C1_03400W_A, C1_03430W_A, SIP3, IFD1, C1_04340C_A, C1_04350C_A, C1_04430C_A,
C1_04460C_A, C1_04470C_A, C1_04700C_A, C1_04840C_A, C1_04860W_A, C1_04990C_A, C1_05010C_A, C1_05160C_A, C1_05200C_A, C1_05650W_A, C1_05670W_A, C1_05690C_A, C1_06350W_A, C1_06560W_A, C1_06660W_A, C1_06820W_A, C1_07210C_A, C1_07390W_A, C1_07440W_A, C1_07980C_A, C1_08040W_A, NUO4, OSH2, C1_08530W_A, YPK1,
C1_08780W_A, C1_08820C_A, C1_08860C_A, PPR13, C1_09240C_A, C1_09310C_A, C1_09340C_A, EFR3, C1_09440W_A, C1_09520C_A, C1_09620C_A, C1_09700W_A, C1_09740C_A, CUB1, HNV1, C1_10060C_A, C1_10240C_A, C1_10310W_A, C1_10330C_A, C1_10410W_A, C1_10730W_A, C1_11090C_A, C1_11200W_A, C1_11260C_A, C1_11690W_A,
CWP419, C1_12000C_A, C1_12040W_A, C1_12060C_A, C1_12140W_A, C1_12180C_A, C1_12250C_A, C1_12350W_A, C1_12400C_A, C1_12840W_A, C1_13240W_A, C1_13270W_A, C1_13290W_A, C1_13430C_A, C1_13490C_A, C1_14030W_A, C1_14060W_A, C1_14200W_A, RSC8, C1_14250C_A, RPN11, C2_00180C_A, C2_00230W_A, C2_00270C_A, C2_00280C_A,
C2_00320W_A, C2_00360C_A, C2_00510W_A, C2_00630C_A, C2_00650W_A, C2_00740C_A, C2_00920W_A, C2_01050W_A, C2_01220W_A, C2_01340W_A, C2_01500W_A, C2_01530C_A, C2_01540W_A, C2_01750C_A, C2_01930C_A, C2_02140C_A, C2_02410W_A, VAM6, C2_02490C_A, C2_02700C_A, C2_02820C_A, C2_02930C_A, C2_03020C_A, C2_03110W_A, C2_03130W_A,
C2_03420C_A, C2_03570C_A, C2_04000C_A, C2_04100W_A, C2_04480W_A, C2_05060C_A, C2_05130W_A, C2_05170W_A, C2_05330C_A, C2_05350C_A, C2_05390C_A, C2_05490W_A, C2_05570C_A, OSH4, C2_06520C_A, C2_06530W_A, C2_06710W_A, C2_06890C_A, ZTA1, C2_07140W_A, C2_07410W_A, C2_07440C_A, C2_07610C_A, C2_07620W_A, C2_07630C_A,
C2_07640W_A, C2_08100W_A, C2_08260W_A, YCK22, C2_08340C_A, C2_08460C_A, C2_08580W_A, C2_08690C_A, C2_08770C_A, C2_08830W_A, C2_09000C_A, C2_09030W_A, C2_09240C_A, C2_09280C_A, RHA1, C2_09630C_A, C2_09680W_A, C2_09710C_A, C2_09820W_A, C2_09860C_A, C2_09880C_A, C2_09960W_A, C2_09980W_A, C2_10020C_A, C2_10070W_A,
C2_10160W_A, C2_10300C_A, C3_00140W_A, C3_00210C_A, C3_00230C_A, C3_00390W_A, C3_00570C_A, C3_00950C_A, C3_01060W_A, C3_01120W_A, C3_01130C_A, C3_01170W_A, C3_01590W_A, C3_01610W_A, C3_01620W_A, C3_01680C_A, C3_01690W_A, PAL1, C3_01900C_A, C3_01970C_A, C3_02060W_A, C3_02140C_A, C3_02330C_A, C3_02630C_A, C3_02660W_A,
C3_03110W_A, C3_03210W_A, C3_03380W_A, C3_03540W_A, C3_03680W_A, C3_03690W_A, C3_03740W_A, C3_04630W_A, C3_04720C_A, C3_04790W_A, C3_04800C_A, C3_04920C_A, NUS1, C3_04970C_A, C3_05360C_A, C3_05380W_A, RTK1, C3_05450C_A, C3_06490W_A, C3_06550C_A, C3_06630W_A, C3_06860C_A, IML3, C3_07100C_A, C3_07120W_A,
C3_07240W_A, C3_07370W_A, C3_07670W_A, C3_07690C_A, C4_00320C_A, C4_00410W_A, C4_00420C_A, C4_00680W_A, C4_01020C_A, C4_01510W_A, ATG11, C4_01830C_A, C4_01840C_A, C4_01950W_A, C4_02160C_A, C4_02210W_A, C4_02450W_A, C4_02620C_A, C4_02670W_A, C4_02740W_A, C4_02920W_A, C4_02930W_A, C4_03050C_A, DNF3, C4_03200C_A,
AIF1, C4_03370C_A, C4_03710C_A, C4_03850W_A, C4_04090C_A, C4_04140W_A, C4_04380C_A, C4_04500C_A, OMA1, C4_04750W_A, C4_04860W_A, C4_05390W_A, SEG1, C4_05730W_A, C4_05870C_A, C4_05970W_A, C4_06620C_A, C4_06730C_A, C4_06770W_A, C4_07020C_A, C4_07260W_A, C5_00080C_A, C5_00100C_A, C5_00550C_A, C5_00610C_A,
C5_00750C_A, C5_00780C_A, C5_00920W_A, C5_01350W_A, C5_01420W_A, C5_01560C_A, C5_01980C_A, C5_02070C_A, C5_02190C_A, C5_02200W_A, C5_02220C_A, C5_02410C_A, C5_02640W_A, C5_02690W_A, C5_02830W_A, C5_03470C_A, C5_03490C_A, C5_03560W_A, C5_03710C_A, C5_03740W_A, C5_03830C_A, C5_03870C_A, C5_03980W_A, C5_04030W_A, C5_04050W_A,
CWC25, C5_04320C_A, C5_04360C_A, C5_04470C_A, C5_04940W_A, C5_04980W_A, C5_05060C_A, C6_00240C_A, C6_00250W_A, C6_00270W_A, C6_00700C_A, C6_00890W_A, C6_00980C_A, C6_01080C_A, C6_01090C_A, C6_01200W_A, C6_02020C_A, C6_02030C_A, CMI1, C6_02200C_A, C6_02540C_A, C6_02560W_A, C6_02790C_A, C6_02930W_A, C6_02940C_A,
C6_03050C_A, C6_03180C_A, C6_03280W_A, C6_03530C_A, C6_03540W_A, CCZ1, C6_03590C_A, C6_03620C_A, C6_03880W_A, C6_04070C_A, C6_04110W_A, C6_04320C_A, C7_00340C_A, C7_00590W_A, C7_00770W_A, GDA100, C7_01130C_A, C7_01480W_A, C7_01680C_A, C7_01720W_A, C7_02010C_A, C7_02100W_A, C7_02140W_A, C7_02210W_A, C7_02220C_A,
C7_02280W_A, C7_02370W_A, C7_02450W_A, C7_02600C_A, C7_03210W_A, C7_03240W_A, C7_03280C_A, C7_03310W_A, C7_03350C_A, C7_03370C_A, C7_03460W_A, C7_03860W_A, C7_03970C_A, C7_04090C_A, C7_04310C_A, C7_04320W_A, CAF16, CAK1, CAN1, CAN2, CAR1, CAR2, CAT1, CAT2, CBP1,
